Organism: Parasynechococcus marenigrum (strain WH8102)

Sub-pathway: D-ribose 5-phosphate from D-ribulose 5-phosphate (non-oxidative stage)
Step 1 of 1: Ribose-5-phosphate isomerase A, gene rpiA (SYNW0609), UniProt Q7U8K8, EC 5.3.1.6
  aldehydo-D-ribose 5-phosphate = D-ribulose 5-phosphate [RHEA:14657]
  Evidence for the pathway: by sequence model

Sub-pathway: D-glyceraldehyde 3-phosphate and beta-D-fructose 6-phosphate from D-ribose 5-phosphate and D-xylulose 5-phosphate (non-oxidative stage)
Step 2 of 3: Transaldolase, gene tal (SYNW1759), UniProt Q7U5E8, EC 2.2.1.2
  D-sedoheptulose 7-phosphate + D-glyceraldehyde 3-phosphate = D-erythrose 4-phosphate + beta-D-fructose 6-phosphate [RHEA:17053]
  Location: Cytoplasm
  Evidence for the pathway: by sequence model

Pathway: pentose phosphate pathway (carbohydrate degradation) in Parasynechococcus marenigrum (strain WH8102).
